MupH-Product (cpd37251) in ModelSEED biochemistry

formula C32H55N3O16PR2S, charge -1; SMILES *[NH2+][C@@H](COP(=O)([O-])OCC(C)(C)[C@@H](O)C(=O)NCCC(=O)NCCSC(=O)CC(O)(CC(=O)[O-])C[C@H](O)[C@H](O)[C@H](O)[C@H](C)C/C=C/[C@@H](C)[C@H](C)O)C(*)=O

Synonyms: a (5S,6S,7R,8R,10E,12R,13S)-3-(carboxymethyl)-3,5,6,7,13-pentahydroxy-8,12-dimethyltetradec-10-enoyl-[acp]

MetaCyc MupH-Product

Formed in:
- H2O + Acetyl-ACP + MupA-Product <=> H+ + ACP + MupH-Product (rxn44607)
Consumed in:
- MupH-Product <=> H2O + MupJ-Product (rxn46876)